Cyb5b: innate immunity interactions
Curated in InnateDB. Organism: Mus musculus.

Complex of 291 interactors (physical association; G3bp1 rna, Mug1 rna, Sepsecs rna, Kif24 rna, Rtn3 rna, Tmem210 rna, Bpifb5 rna, Bcas1 rna, Mamld1 rna, 4933411K16Rik rna, Mfge8 rna, Tead3 rna, Cope rna, P4htm rna, Dnttip1 rna, Rab11fip2 rna, Dnajc10 rna, Src rna, Fbxo28 rna, Fstl4 rna, Mrpl15 rna, Zc3h10 rna, Mob3b rna, Mt4 rna, Bdkrb1 rna, Hmox1 rna, 6030452D12Rik rna, Ubr3 rna, Ikbke rna, Ctnna1 rna, Dcaf7 rna, Kndc1 rna, Camk1g rna, Dcaf5 rna, Hira rna, Ranbp2 rna, Kpnb1 rna, Mink1 rna, BC025446 rna, 1700019G17Rik rna, Ddx17 rna, Taar9 rna, Pgf rna, Mapk8ip2 rna, Rps2 rna, Slc25a4 rna, Chid1 rna, Slc25a1 rna, Pycrl rna, Tmprss3 rna, Gm6460 rna, Draxin rna, Tnxb rna, Fus rna, Rangap1 rna, Stk17b rna, Gtpbp6 rna, Fgfr4 rna, Miox rna, 2310061C15Rik rna, Tnrc6c rna, Nlrc5 rna, Epn1 rna, Dlst rna, Neu1 rna, Asb13 rna, Rere rna, Luc7l2 rna, Srsf1 rna, Ccnc rna, Ebf4 rna, Chd4 rna, Mknk2 rna, Hadh rna, Scarf2 rna, 2310036O22Rik rna, Acsf2 rna, Cxcr4 rna, Ddi2 rna, Mtch2 rna, Zfp692 rna, Ifngr2 rna, March6 rna, Rundc3a rna, Snhg3 rna, Kpna2 rna, Sox15 rna, BC005537 rna, Hdac10 rna, Pcsk7 rna, Npm3 rna, Pfkl rna, Gabarap rna, Serpina10 rna, Ddx51 rna, Sdk2 rna, Csnk1g2 rna, Pi4ka rna, Rnf115 rna, Sumo3 rna, Gnpat rna, Masp2 rna, Tbrg4 rna, Vamp2 rna, Sdf2l1 rna, Alg9 rna, Cth rna, Parvg rna, Tssk5 rna, Sh3rf1 rna, Zranb2 rna, Sec24c rna, Recql5 rna, Psmd6 rna, Parl rna, Rsl24d1 rna, Rnf5 rna, Mdn1 rna, Rab4b rna, Rexo1 rna, Thumpd3 rna, Atp13a2 rna, Pou2af1 rna, Timm23 rna, Chd3 rna, Tmbim6 rna, Ifrd2 rna, Srsf5 rna, Gnas rna, Smg5 rna, Hnrnpab rna, Mal rna, Pex19 rna, Srpr rna, Rnf4 rna, Olfr1163 rna, Traf2 rna, Bap1 rna, Aspa rna, Shisa5 rna, Acaca rna, Ddx50 rna, Olfr684 rna, Rbx1 rna, Coq6 rna, Dtnb rna, Eif4g1 rna, Morc2a rna, Opn5 rna, Anapc2 rna, Lrrc33 rna, Rabggtb rna, Pdia6 rna, Tcf3 rna, Glt8d1 rna, Wdr61 rna, Inhbb rna, Adnp2 rna, Ilf3 rna, Ubp1 rna, Ranbp3 rna, R3hdm1 rna, Mcm7 rna, Xrn2 rna, Hiat1 rna, Mcm4 rna, Pa2g4 rna, P2rx4 rna, Dand5 rna, Slc29a1 rna, Elovl1 rna, Ccna2 rna, Rbm38 rna, Dtymk rna, Appbp2 rna, ORF61 rna, Mef2d rna, Mkrn1 rna, Tkt rna, Ddx49 rna, Dgkz rna, Amy1 rna, Nat10 rna, Ankzf1 rna, Cabin1 rna, Ptp4a2 rna, Lactb2 rna, Pml rna, Imp3 rna, Polr2d rna, Bst2 rna, Emd rna, 2010204K13Rik rna, D4Wsu53e rna, Lrrc71 rna, Rcl1 rna, Arhgap23 rna, Ahcy rna, Bhlhe40 rna, Cyb5r1 rna, Bag3 rna, Ivns1abp rna, Lphn1 rna, Ak2 rna, Spcs3 rna, Tug1 rna, Nedd8 rna, B4galt1 rna, Pitpnm2 rna, 2410001C21Rik rna, Actc1 rna, Rasal1 rna, Rnf123 rna, TDPOZ1 rna, 1300001I01Rik rna, Xrcc6bp1 rna, Rer1 rna, Cyb5b rna, Pcnp rna, Stmn1 rna, Nup62 rna, Gna11 rna, Ncapd2 rna, Dpp7 rna, Vipas39 rna, Arfgap1 rna, Cd72 rna, Mll2 rna, Klhdc2 rna, Mll3 rna, Rmnd1 rna, 2810008D09Rik rna, Wdr77 rna, Slc35c2 rna, Tlk2 rna, Pdcd6 rna, Irf3 rna, Rgl2 rna, Rrnad1 rna, Clk1 rna, BC005624 rna, Zcchc17 rna, Fermt3 rna, Dync1li1 rna, Ing4 rna, Ace rna, Mettl22 rna, Tef rna, Dnaja3 rna, Pafah1b3 rna, Pdcd11 rna, Atp2a1 rna, Sall1 rna, Ctsa rna, Atg4d rna, Rbm6 rna, Slc25a12 rna, Psmb7 rna, Dctn2 rna, Ino80 rna, Chtop rna, Fbxl3 rna, Bmi1 rna, Csnk1d rna, Arl1 rna, Clcn4-2 rna, Tuba3a rna, Oxct1 rna, Trim25 rna, Tbc1d23 rna, Pnp rna, Mbtd1 rna, Trim11 rna, Akt3 rna, Kif1c rna, Prpsap1 rna, Smap2 rna, Larp1 rna, Olfr456 rna, Supt4h1 rna, Spata2 rna, Uhrf1bp1l rna, Sae1 rna). rna immunoprecipitation, B cell, spleen, PMID 23553835